Organism: Bacillus subtilis 168
Source: DBTBS 4.1

Genes; Synonyms; Direction; Genome position; function, COG ID and conserved groups, where given
ylpC; fapR; +; 1661967..1662533; COG2050Q; ylpC-BAC
plsX; ylpD; +; 1662547..1663548; COG0416I; plsX-BAC
fabD; ylpE; +; 1663567..1664520; COG0331I; fabD-BAC fabD-STR
fabG; ylpF; +; 1664513..1665253; COG1028IQR; x0651-BAC
Operon evidence: Genome analysis
Reference: Schujman GE, et al. (2003)
Comments:
Binding factor
Regulation; Location; Absolute position; Binding seq.(cis-element); Experimental evidence
SigA; Promoter; -45:+18; 1661892..1661954; ATCGTTGCATTCCAATCTATGAAATTATATACTACTATTAGTACCTAGTCTTAATTGTCCGGA
Schujman GE, et al. (2006): PE
YlpC; Negative; -45:+18; 1661892..1661954; ATCGTTGCATTCCAATCTATGAAATTATATACTACTATTAGTACCTAGTCTTAATTGTCCGGA
Schujman GE, et al. (2003): DB RG AR GS Schujman GE, et al. (2006): FT
Terminator sequence; Absolute position; Position from stop codon; Free energy [kcal/mol]
Downstream of
GGCGGAATGGTGATGTAAGTTTTTTCTCGAAAATTTCATCGTAGTTTCTCTAGTTTTTT >>>>>>>>>>>>>> <<<<<<<<<<<<<
fabG

Regulated operon: fapR-plsX-fabDG
